iJO1366: Murein Recycling
Organism: Escherichia coli str. K-12 substr. MG1655
38 reactions and 29 genes.

1. D-alanine-D-alanine dipeptidase (ALAALAD), EC 3.4.13.22
   D-Alanyl-D-alanine + H2O → 2 D-Alanine  (cytosol)
   Genes: ddpX [b1488]

2. Murein L,D-endopeptidase (murein3px3p) (periplasm) (MLDEP1pp)
   H2O + Two disacharide linked murein units, tripeptide crosslinked tripeptide (A2pm->A2pm) (middle of chain) → Two linked disacharide tripeptide murein units (uncrosslinked, middle of chain)  (periplasm)

3. Murein lytic transglycosylase (murein3p3p) (periplasm) (MLTGY3pp)
   Two linked disacharide tripeptide murein units (uncrosslinked, middle of chain) → 2 N-Acetyl-D-glucosamine(anhydrous)N-Acetylmuramyl-tripeptide  (periplasm)
   Genes: emtA [b1193] or mltC [b2963] or mltF [b2558] or slt [b4392] or mltA [b2813] or mltB [b2701]

4. N-Acetyl-D-glucosamine(anhydrous)N-Acetylmuramyl-tripeptide amidase (periplasm) (AGM3PApp)
   N-Acetyl-D-glucosamine(anhydrous)N-Acetylmuramyl-tripeptide + H2O → L-alanine-D-glutamate-meso-2,6-diaminoheptanedioate + N-Acetyl-D-glucosamine(anhydrous)N-Acetylmuramic acid  (periplasm)
   Genes: amiA [b2435] or amiC [b2817] or amiB [b4169]

5. Tripeptide (LalaDgluMdap) transport via ABC system (periplasm) (3PEPTabcpp)
   L-alanine-D-glutamate-meso-2,6-diaminoheptanedioate [periplasm] + ATP [cytosol] + H2O [cytosol] → L-alanine-D-glutamate-meso-2,6-diaminoheptanedioate [cytosol] + ADP [cytosol] + H+ [cytosol] + Phosphate [cytosol]
   Genes: mppA [b1329] and oppB [b1244] and oppC [b1245] and oppD [b1246] and oppF [b1247]

6. L-alanyl-gamma-D-glutamyl-meso-diaminopimelate hydrolase (LADGMDH)
   L-alanine-D-glutamate-meso-2,6-diaminoheptanedioate + H2O → Meso-2,6-Diaminoheptanedioate + L-alanine-D-glutamate  (cytosol)
   Genes: mpaA [b1326]

7. L-alanyl-gamma-glutamate epimerase (ALAGLUE), EC 5.1.1.20
   L-alanine-D-glutamate ⇌ L-alanine-L-glutamate  (cytosol)
   Genes: ycjG [b1325]

8. L-alanyl-gamma-L-glutamate peptidase (LALGP), EC 3.4.13.18
   L-alanine-L-glutamate + H2O → L-Alanine + L-Glutamate  (cytosol)
   Genes: pepD [b0237]

9. UDP-N-acetylmuramate:L-alanyl-gamma-D-glutamyl-meso-diaminopimelate ligase (UM3PL)
   L-alanine-D-glutamate-meso-2,6-diaminoheptanedioate + ATP + UDP-N-acetylmuramate → ADP + H+ + Phosphate + UDP-N-acetylmuramoyl-L-alanyl-D-gamma-glutamyl-meso-2,6-diaminopimelate  (cytosol)
   Genes: mpl [b4233]

10. GlcNAc-anhMurNAc transport in via proton symport (periplasm) (AGMt2pp)
   N-Acetyl-D-glucosamine(anhydrous)N-Acetylmuramic acid [periplasm] + H+ [periplasm] → N-Acetyl-D-glucosamine(anhydrous)N-Acetylmuramic acid [cytosol] + H+ [cytosol]
   Genes: ampG [b0433]

11. N-Acetyl-D-glucosamine(anhydrous)N-Acetylmuramyl beta -1,4-N-acetylglucosaminidase (AGMH)
   N-Acetyl-D-glucosamine(anhydrous)N-Acetylmuramic acid + H2O → N-Acetyl-D-glucosamine + 1,6-anhydrous-N-Acetylmuramate  (cytosol)
   Genes: nagZ [b1107]

12. N-acetylglucosamine kinase (ACGAMK), EC 2.7.1.59
   N-Acetyl-D-glucosamine + ATP → N-Acetyl-D-glucosamine 6-phosphate + ADP + H+  (cytosol)
   Genes: nagK [b1119]

13. 1,6-anhydrous-N-Acetylmuramate kinase (ANHMK)
   1,6-anhydrous-N-Acetylmuramate + ATP + H2O → N-acetylmuramate 6-phosphate + ADP + H+  (cytosol)
   Genes: anmK [b1640]

14. GlcNAc-anhMurNAc tripeptide transport in via proton symport (periplasm) (AGM3Pt2pp)
   N-Acetyl-D-glucosamine(anhydrous)N-Acetylmuramyl-tripeptide [periplasm] + H+ [periplasm] → N-Acetyl-D-glucosamine(anhydrous)N-Acetylmuramyl-tripeptide [cytosol] + H+ [cytosol]
   Genes: ampG [b0433]

15. N-Acetyl-D-glucosamine(anhydrous)N-Acetylmuramyl-tripeptide amidase (AGM3PA)
   N-Acetyl-D-glucosamine(anhydrous)N-Acetylmuramyl-tripeptide + H2O → L-alanine-D-glutamate-meso-2,6-diaminoheptanedioate + N-Acetyl-D-glucosamine(anhydrous)N-Acetylmuramic acid  (cytosol)
   Genes: ampD [b0110]

16. N-Acetyl-D-glucosamine(anhydrous)N-Acetylmuramyl-tripeptide beta -1,4-N-acetylglucosaminidase (AGM3PH)
   N-Acetyl-D-glucosamine(anhydrous)N-Acetylmuramyl-tripeptide + H2O → N-Acetyl-D-glucosamine + 1,6-anhydrous-N-Acetylmuramyl-tripeptide  (cytosol)
   Genes: nagZ [b1107]

17. Anhydrous-N-Acetylmuramyl-tripeptide amidase (AM3PA)
   1,6-anhydrous-N-Acetylmuramyl-tripeptide + H2O → L-alanine-D-glutamate-meso-2,6-diaminoheptanedioate + 1,6-anhydrous-N-Acetylmuramate  (cytosol)
   Genes: ampD [b0110]

18. Murein D,D-endopeptidase (murein3px4p) (periplasm) (MDDEP2pp)
   H2O + Two disacharide linked murein units, tripeptide crosslinked tetrapeptide (A2pm->D-ala) (middle of chain) → Two linked disacharide tetrapeptide and tripeptide murein units (uncrosslinked, middle of chain)  (periplasm)
   Genes: dacB [b3182] or mepA [b2328] or pbpG [b2134]

19. Murein lytic transglycosylase (murein4p3p) (periplasm) (MLTGY2pp)
   Two linked disacharide tetrapeptide and tripeptide murein units (uncrosslinked, middle of chain) → N-Acetyl-D-glucosamine(anhydrous)N-Acetylmuramyl-tripeptide + N-Acetyl-D-glucosamine(anhydrous)N-Acetylmuramyl-tetrapeptide  (periplasm)
   Genes: emtA [b1193] or mltF [b2558] or mltC [b2963] or slt [b4392] or mltA [b2813] or mltB [b2701]

20. N-Acetyl-D-glucosamine(anhydrous)N-Acetylmuramyl-tetrapeptide L,D-carboxypeptidase (periplasmic) (AGM4PCPpp)
   N-Acetyl-D-glucosamine(anhydrous)N-Acetylmuramyl-tetrapeptide + H2O → D-Alanine + N-Acetyl-D-glucosamine(anhydrous)N-Acetylmuramyl-tripeptide  (periplasm)

21. GlcNAc-anhMurNAc tetrapeptide transport in via proton symport (periplasm) (AGM4Pt2pp)
   N-Acetyl-D-glucosamine(anhydrous)N-Acetylmuramyl-tetrapeptide [periplasm] + H+ [periplasm] → N-Acetyl-D-glucosamine(anhydrous)N-Acetylmuramyl-tetrapeptide [cytosol] + H+ [cytosol]
   Genes: ampG [b0433]

22. N-Acetyl-D-glucosamine(anhydrous)N-Acetylmuramyl-tetrapeptide beta -1,4-N-acetylglucosaminidase (AGM4PH)
   N-Acetyl-D-glucosamine(anhydrous)N-Acetylmuramyl-tetrapeptide + H2O → N-Acetyl-D-glucosamine + 1,6-anhydrous-N-Acetylmuramyl-tetrapeptide  (cytosol)
   Genes: nagZ [b1107]

23. Anhydrous-N-Acetylmuramyl-tetrapeptide amidase (AM4PA)
   1,6-anhydrous-N-Acetylmuramyl-tetrapeptide + H2O → L-alanine-D-glutamate-meso-2,6-diaminoheptanedioate-D-alanine + 1,6-anhydrous-N-Acetylmuramate  (cytosol)
   Genes: ampD [b0110]

24. Tetrapeptide L,D-carboxypeptidase (4PCP)
   L-alanine-D-glutamate-meso-2,6-diaminoheptanedioate-D-alanine + H2O → L-alanine-D-glutamate-meso-2,6-diaminoheptanedioate + D-Alanine  (cytosol)
   Genes: ldcA [b1192]

25. UDP-N-acetylmuramate:L-alanyl-gamma-D-glutamyl-meso-diaminopimelate-D-alanine ligase (UM4PL)
   L-alanine-D-glutamate-meso-2,6-diaminoheptanedioate-D-alanine + ATP + UDP-N-acetylmuramate → ADP + H+ + Phosphate + UDP-N-acetylmuramoyl-L-alanyl-D-gamma-glutamyl-meso-2,6-diaminopimelate-D-alanine  (cytosol)
   Genes: mpl [b4233]

26. UDP-N-acetylmuramoyl-L-alanyl-D-gamma-glutamyl-meso-2,6-diaminopimelate-D-alanine L,D-carboxypeptidase (UM4PCP)
   H2O + UDP-N-acetylmuramoyl-L-alanyl-D-gamma-glutamyl-meso-2,6-diaminopimelate-D-alanine → D-Alanine + UDP-N-acetylmuramoyl-L-alanyl-D-gamma-glutamyl-meso-2,6-diaminopimelate  (cytosol)
   Genes: ldcA [b1192]

27. Anhydrous-N-Acetylmuramyl-tetrapeptide L,D-carboxypeptidase (AM4PCP)
   1,6-anhydrous-N-Acetylmuramyl-tetrapeptide + H2O → D-Alanine + 1,6-anhydrous-N-Acetylmuramyl-tripeptide  (cytosol)
   Genes: ldcA [b1192]

28. N-Acetyl-D-glucosamine(anhydrous)N-Acetylmuramyl-tetrapeptide amidase (AGM4PA)
   N-Acetyl-D-glucosamine(anhydrous)N-Acetylmuramyl-tetrapeptide + H2O → L-alanine-D-glutamate-meso-2,6-diaminoheptanedioate-D-alanine + N-Acetyl-D-glucosamine(anhydrous)N-Acetylmuramic acid  (cytosol)
   Genes: ampD [b0110]

29. N-Acetyl-D-glucosamine(anhydrous)N-Acetylmuramyl-tetrapeptide L,D-carboxypeptidase (AGM4PCP)
   N-Acetyl-D-glucosamine(anhydrous)N-Acetylmuramyl-tetrapeptide + H2O → D-Alanine + N-Acetyl-D-glucosamine(anhydrous)N-Acetylmuramyl-tripeptide  (cytosol)
   Genes: ldcA [b1192]

30. N-Acetyl-D-glucosamine(anhydrous)N-Acetylmuramyl-tetrapeptide amidase (periplasm) (AGM4PApp)
   N-Acetyl-D-glucosamine(anhydrous)N-Acetylmuramyl-tetrapeptide + H2O → L-alanine-D-glutamate-meso-2,6-diaminoheptanedioate-D-alanine + N-Acetyl-D-glucosamine(anhydrous)N-Acetylmuramic acid  (periplasm)
   Genes: amiA [b2435] or amiC [b2817] or amiB [b4169]

31. Tetrapeptide L,D-carboxypeptidase (periplasm) (4PCPpp)
   L-alanine-D-glutamate-meso-2,6-diaminoheptanedioate-D-alanine + H2O → L-alanine-D-glutamate-meso-2,6-diaminoheptanedioate + D-Alanine  (periplasm)

32. Tetrapeptide (LalaDgluMdapDala) transport via ABC system (periplasm) (4PEPTabcpp)
   L-alanine-D-glutamate-meso-2,6-diaminoheptanedioate-D-alanine [periplasm] + ATP [cytosol] + H2O [cytosol] → L-alanine-D-glutamate-meso-2,6-diaminoheptanedioate-D-alanine [cytosol] + ADP [cytosol] + H+ [cytosol] + Phosphate [cytosol]
   Genes: oppA [b1243] and oppB [b1244] and oppC [b1245] and oppD [b1246] and oppF [b1247]

33. Murein L,D-endopeptidase (murein5px3p) (periplasm) (MLDEP2pp)
   H2O + Two disacharide linked murein units, pentapeptide corsslinked tripeptide (A2pm->A2pm) (middle of chain) → Two linked disacharide pentapeptide and tripeptide murein units (uncrosslinked, middle of chain)  (periplasm)

34. Murein D,D-endopeptidase (murein5px4p) (periplasm) (MDDEP3pp)
   H2O + Two disacharide linked murein units, pentapeptide crosslinked tetrapeptide (A2pm->D-ala) (middle of chain) → Two linked disacharide pentapeptide and tetrapeptide murein units (uncrosslinked, middle of chain)  (periplasm)
   Genes: dacB [b3182] or mepA [b2328] or pbpG [b2134]

35. Murein D,D-endopeptidase (murein4px4px4p) (periplasm) (MDDEP4pp)
   H2O + Three disacharide linked murein units (tetrapeptide crosslinked tetrapeptide (A2pm->D-ala) & tetrapeptide corsslinked tetrapeptide (A2pm->D-ala)) (middle of chain) → Three disacharide linked murein units (tetrapeptide crosslinked tetrapeptide (A2pm->D-ala), one uncrosslinked tetrapaptide) (middle of chain)  (periplasm)
   Genes: dacB [b3182] or mepA [b2328] or pbpG [b2134]

36. Murein lytic transglycosylase (murein4px4p4p) (periplasm) (MLTGY4pp)
   Three disacharide linked murein units (tetrapeptide crosslinked tetrapeptide (A2pm->D-ala), one uncrosslinked tetrapaptide) (middle of chain) → N-Acetyl-D-glucosamine(anhydrous)N-Acetylmuramyl-tetrapeptide + Two disacharide linked murein units, tetrapeptide corsslinked tetrapeptide (A2pm->D-ala) (middle of chain)  (periplasm)
   Genes: mltB [b2701] or emtA [b1193] or mltC [b2963] or mltF [b2558] or slt [b4392] or mltA [b2813]

37. Murein D,D-endopeptidase (murein4px4p) (periplasm) (MDDEP1pp)
   H2O + Two disacharide linked murein units, tetrapeptide corsslinked tetrapeptide (A2pm->D-ala) (middle of chain) → Two linked disacharide tetrapeptide murein units (uncrosslinked, middle of chain)  (periplasm)
   Genes: dacB [b3182] or mepA [b2328] or pbpG [b2134]

38. Murein lytic transglycosylase (murein4p4p) (periplasm) (MLTGY1pp)
   Two linked disacharide tetrapeptide murein units (uncrosslinked, middle of chain) → 2 N-Acetyl-D-glucosamine(anhydrous)N-Acetylmuramyl-tetrapeptide  (periplasm)
   Genes: mltF [b2558] or mltC [b2963] or slt [b4392] or mltA [b2813] or mltB [b2701] or emtA [b1193]

Genes: nagK, mppA, oppB, oppC, oppD, oppF, ldcA, oppA, nagZ, ampG, ddpX, ycjG, ampD, amiA, amiC, amiB, anmK, mpaA, pepD, dacB, mepA, pbpG, mltF, mltC, slt, mltA, mltB, emtA, mpl